Reaction: 3-hydroxyoctanoyl-acp (MNXM10033) = (2E)-Octenoyl-[acp] (MNXM728591) + H2O (WATER)
Not balanced or not checked.
Compounds:
- 3-hydroxyoctanoyl-acp (MNXM10033; seedM:cpd16857)
- (2E)-Octenoyl-[acp] (MNXM728591; seedM:cpd11471)
- H2O (WATER; mnx:WATER), H2O, charge 0, SMILES [H]O[H]

The same reaction in each source database:
- ModelSEED: 3-hydroxyoctanoyl-acp = H2O + (2E)-Octenoyl-[acp]

Names: 3-hydroxyacyl-[acyl-carrier-protein] dehydrase; 3-hydroxyacyl-thioester dehydratase; FAS1_3_1; HTD2_3

Source identifiers: ModelSEED rxn12929, ModelSEED rxn30137
MetaNetX MNXR137214
